Organism: Homo sapiens

Regulation collected from pathway and interaction resources:
- Signalling regulators without a cited paper, each acts on [this gene product]: TRIM24 [PhosphoPoint]
- AR (Androgen receptor) regulates transcription of [this gene product] [HTRIdb; PMID 20610535]
- SP1 (Transcription factor Sp1) induces transcription of [this gene product] [ExTRI, GEREDB, TFactS; PMID 11997103]
- Binding partners, no direction known: CHCHD4 [DIP, HINT, Lit-BM-17; PMID 19182799, 21059946]; COPS6 [HPRD, SPIKE; PMID 16169070]; EEF1A1 [HPRD, SPIKE; PMID 16169070]; ERG28 [HPRD, SPIKE; PMID 16169070]; KATNAL1 [HPRD, IntAct, SPIKE; PMID 16189514, 25416956]; LRIF1 [HPRD, SPIKE; PMID 16169070]; PPBP [HPRD, SPIKE; PMID 16169070]; SCO1 [DIP, IntAct, Lit-BM-17; PMID 18458339]; TP53 [HPRD, SPIKE; PMID 16169070, 16713569]; UNC119 [HPRD, SPIKE; PMID 16169070]

Intercellular roles and location: intracellular

Target: COX17
Identifier: Q14061
Protein name: Cytochrome c oxidase copper chaperone